Regulon: LiuR regulon
Species: Loktanella vestfoldensis SKA53
Database: RegPrecise 3
Biological process: Branched-chain amino acid degradation
Regulator family: MerR
Regulator locus tag: SKA53_09319
Regulog: LiuR - Rhodobacterales
Regulator type: Transcription factor
Regulation mode: repressor
Size: 5 genes in 1 operons
Method: comparative genomics reconstruction; positions are relative to the first gene's start codon

Regulated operons:
- liuR-acdH-PF04828-acdA-acdB. Site: GTTTACGTAAACGTCACC at -84 (score 6). Genes: liuR (SKA53_09319): Predicted transcriptional regulator LiuR of leucine degradation pathway, MerR family; acdH (SKA53_09324): Acyl-CoA dehydrogenase (EC 1.3.99.3); PF04828 (SKA53_09329): Glutathione S-transferase, unnamed subgroup (EC 2.5.1.18); acdA (SKA53_09334): 3-ketoacyl-CoA thiolase (EC 2.3.1.16) @ Acetyl-CoA acetyltransferase (EC 2.3.1.9); acdB (SKA53_09339): Enoyl-CoA hydratase [isoleucine degradation] (EC 4.2.1.17) / 3-hydroxyacyl-CoA dehydrogenase (EC 1.1.1.35) / 3-hydroxybutyryl-CoA epimerase (EC 5.1.2.3).
